9,10,13-trihydroxy-11-octadecenoic acid
Mus musculus, Comparative Toxicogenomics Database, MeSH C092913

Interactions in context:
- [EPHX3 gene mutant form results in decreased hydrolysis of Epoxy Compounds] results in decreased abundance of [9,10,13-trihydroxy-11-octadecenoic acid binds to Ceramides] (PMID 33334892)
- [EPHX3 gene mutant form results in decreased hydrolysis of Epoxy Compounds] which results in decreased chemical synthesis of 9,10,13-trihydroxy-11-octadecenoic acid (PMID 33334892)

Effects on cell and tissue processes:
- [[EPHX3 gene mutant form results in decreased hydrolysis of Epoxy Compounds] results in decreased abundance of [9,10,13-trihydroxy-11-octadecenoic acid binds to Ceramides]] which results in decreased establishment of skin barrier, in Skin (PMID 33334892)
